# Rifamycin B
KEGG compound C01848

## Properties
Formula: C39H49NO14
Exact mass: 755.3153
Mol weight: 755.80

## Reactions
Rifamycin B + Oxygen <=> Rifamycin O + Hydrogen peroxide (R03736, EC 1.10.3.6)
Rifamycin <=> Rifamycin B (R06600)

## Pathways
Biosynthesis of ansamycins (map01051)
Type I polyketide structures (map01052)

## Classification
Lipids > PK  Polyketides > PK05 Ansamycins and related polyketides

## Cross-references
CAS: 13929-35-6
PubChem: 4965
ChEBI: 17876
LIPIDMAPS: LMPK05000003
NIKKAJI: J14.966G
